Pathway figure: Molecular Landscape Influencing Prognoses of Epithelial Ovarian Cancer
Paper: The Molecular Landscape Influencing Prognoses of Epithelial Ovarian Cancer. Chao-Lien Liu, et al. Biomolecules. 2021 Jul;11(7):998. PMC8301761, F3

Caption: Activator of transcription 3 (STAT3)/5 signaling pathway. Activation of STAT3/5 promotes target gene expression, which contributes to tumor growth, survival, invasion, angiogenesis, stem cell-like characteristics, extracellular matrix (ECM) degradation and epithelial-mesenchymal transition.
